E3 ubiquitin-protein ligase RSP5 (RSP5, UniProt P39940)

Organism: Saccharomyces cerevisiae S288C
EC: 6.3.2.-

Regulation:
E3 ubiquitin-protein ligase RSP5 inhibits (-) Ubiquitinated pheromone alpha factor receptor
E3 ubiquitin-protein ligase RSP5 inhibits (-) Ubiquitinated heromone a factor receptor

Function:
E3 ubiquitin ligase of NEDD4 family; regulates many cellular processes including MVB sorting, heat shock response, transcription, endocytosis, ribosome stability; mutant tolerates aneuploidy; autoubiquitinates; ubiquitinates Sec23p, Sna3p; deubiquitinated by Ubp2p; regulated by SUMO ligase Siz1p, in turn regulates Siz1p SUMO ligase activity; required for efficient Golgi-to-ER trafficking in COPI mutants; human homolog implicated in Liddle syndrome. - SGD